Pathway figure: Innate immune signalling at the mitochondria
Paper: Mitochondria in innate immunity. Damien Arnoult, et al. EMBO Rep. 2011 Sep;12(9):901-910. PMC3166463, F3
Text mining of the figure suggests these Homo sapiens genes: TLR1, TLR2, TLR4, TRAF6, MAVS, ECSIT, NLRX1, IRGM, NLRP3, IL16

Caption: Innate immune signalling at the mitochondria. On induction of mitochondrial reactive oxygen species (ROS), NLRP3 localizes to the mitochondrial-associated endoplasmic reticulum membrane (MAM) with ASC and pro-caspase 1, inducing caspase-1 activation and the production of IL-1β and IL-18. MAVS is located on the outer mitochondrial membrane and mediates antiviral signalling. On TLR1/2/4 stimulation, TRAF6 translocates to the mitochondria and interacts with ECSIT, contributing to ROS production. NLRX1 is internalized into the mitochondrial matrix where it interacts with UQCRC2, a protein of the complex III of the electron transfer chain, potentiating ROS production. IRGM binds to the mitochondrial lipid cardiolipin, influencing autophagy, mitochondrial fission, mitochondrial ΔΨm and cell death. ASC, apoptosis-associated speck-like protein containing a CARD; ECSIT, evolutionarily conserved signalling intermediate in Toll pathway; IL, interleukin; IRGM, immunity-related GTPase family M protein; LRR, leucine-rich repeat; MAVS, mitochondria-associated viral sensor; NAD, nicotinamide adenine dinucleotide; NLRP, NOD-like receptor family, pyrin domain containing; NLRX, NOD-like receptor family member X; PYD, pyrin domain; TLR, Toll-like receptor; TRAF, TNF-receptor-associated factor.
